Variant: SNRNP200 mutation
KEGG variant 23020v1, Homo sapiens
Type: Loss of function
Gene: SNRNP200  small nuclear ribonucleoprotein U5 subunit 200

## Variations
* mutations; OmimVar: 601664

## Networks
* Spliceosome (nt06547)

## Diseases
* Retinitis pigmentosa (H00527)

## References
* Zhao C et al. Autosomal-dominant retinitis pigmentosa caused by a mutation in SNRNP200, a gene required for unwinding of U4/U6 snRNAs. Am J Hum Genet 85:617-27 (2009) PMID:19878916
